Enzyme: Transferred to 3.4.21.100
EC 3.4.23.37
Class: Hydrolases > Acting on peptide bonds (peptidases) > Aspartic endopeptidases

## Comment
* Transferred entry: pseudomonapepsin. Now EC 3.4.21.100, pseudomonalisin

## History
* EC 3.4.23.37 created 1995
